Organism: Bacillus subtilis 168
Source: SubtiWiki

Activated targets (2):
Operon glsA-glnT
  - glsA (BSU_02430), glutaminase
  - glnT (BSU_02420), glutamine transporter (proton symport)

Regulon: glnL regulon
two-component response regulator
Regulator gene: two-component response regulator [GlnJ] for glutamine utilisation
Function: regulation of the glsA-glnT operon
Locus: BSU_02450
